Pathway figure: Training associated alterations in equine respiratory immunity using a multiomics comparative approach
Paper: Training associated alterations in equine respiratory immunity using a multiomics comparative approach. Anna E. Karagianni, et al. Sci Rep. 2022;12:427. PMC8748960, F4
Text mining of the figure suggests these Homo sapiens genes: BAX, IFNG, PIAS1, MAK, TYK2, IRF9, IRF1
Text mining of the figure suggests these Mus musculus genes: Bax, Ifng, Pias1, Mak, Tyk2, Stat2, Irf9, Irf1

Caption: Ingenuity®Pathway Analysis predicted signs of activation of IFN signalling pathway. Ingenuity®Pathway Analysis (IPA) predicted signs of activation of IFN signalling pathway in relation to intense training (z-score = 1.897 and p value = 7.28E−05). A canonical pathway network was derived using IPA by screening 2138 differentially expressed genes in tracheal wash (TW) samples derived from Thoroughbred racehorses before and during training for their impact on IFN signalling. Green shades indicate relative downregulation of genes during training, while red shades indicate relative upregulation. More intense (darker) colours indicate greater increases or decreases.
